Category: Lupus Meningoencephalitis
Organism: Homo sapiens
Source: DisGeNet, disease

Members (3):
- FCGR3A, FCGR3B, ITGAM